MNXR125754: Ecdysone, hydrogen-donor:oxygen oxidoreductase (20-hydroxylating)

Reaction: AH2 + ecdysone + O2 = A + 20-hydroxyecdysone + H2O
Not balanced or not checked.
EC numbers: 1.14.99.22 (ecdysone 20-monooxygenase)

The same reaction in each source database:
- ModelSEED rxn06161 (Ecdysone, hydrogen-donor:oxygen oxidoreductase (20-hydroxylating); R02374): O2 + Ecdysone + AH2 = H2O + 20-Hydroxyecdysone + A
